MECR
Organism: Homo sapiens
Identifier: Q9BV79
Protein name: Enoyl-[acyl-carrier-protein] reductase, mitochondrial

Regulation collected from pathway and interaction resources:
AR (Androgen receptor) regulates transcription of MECR [HTRIdb; PMID 20610535]
ESR2 (Estrogen receptor beta) regulates transcription of MECR [PAZAR; PMID 21235772]
Binding partners, no direction known: RARA [HPRD, SPIKE; PMID 9795230]

Intercellular roles and location: intracellular